Alpha-ribazole biosynthesis in Ruminiclostridium cellulolyticum (strain ATCC 35319 / DSM 5812 / JCM 6584 / H10) (Clostridium cellulolyticum)

Class: Nucleoside biosynthesis

Sub-pathway: alpha-ribazole from 5,6-dimethylbenzimidazole
Step 1 of 2: Nicotinate-nucleotide--dimethylbenzimidazole phosphoribosyltransferase, gene cobT (Ccel_0646), UniProt B8I7A3, EC 2.4.2.21
  5,6-dimethylbenzimidazole + nicotinate beta-D-ribonucleotide = alpha-ribazole 5'-phosphate + nicotinate + H(+) [RHEA:11196]
  Evidence for the pathway: by sequence model
